Eif2b5 (MGI:MGI:2446176)
GO-CAM causal activity model. Organism: Mus musculus.

Annotated activities:
- Eif2b5 has guanyl-nucleotide exchange factor activity [GO_REF:0000008]
Other statements:
- Eif2b5 (located in cytoplasm) [PMID 12388085]
- Eif2b5 (located in nucleus) [PMID 12388085]
- Eif2b5 (part of eukaryotic translation initiation factor 2B complex) [GO_REF:0000008]